A KEGG ortholog group

## Functional classification
KEGG Orthology (KO) > Brite Hierarchies > Protein families: genetic information processing > Ribosome biogenesis
KEGG Orthology (KO) > Brite Hierarchies > RNA family > Non-coding RNAs
Ribosome biogenesis > Related small nucleolar RNAs > Box H/ACA snoRNAs > SnoRNAs involved in processing reactions
Non-coding RNAs > Small nucleolar RNA

The ortholog described above: small nucleolar RNA SNORA50/76
KEGG ortholog K14928
Symbol: SNORA50_76

## Genes in model organisms
Homo sapiens (human): SNORA50D, SNORA50B, 124900212, 124900382, SNORA50A, SNORA50C
Mus musculus (house mouse): Gm26265, Gm22711, Gm23786, Gm57701, Gm22516, Gm26047
Rattus norvegicus (rat): Snora50c, Snora50a, 120102740
Danio rerio (zebrafish): 137490810

## References
Chen S et al. SIRT7-dependent deacetylation of the U3-55k protein controls pre-rRNA processing. Nat Commun 7:10734 (2016) PMID:26867678
